utp25 (ZFIN:ZDB-GENE-021217-2)
GO-CAM causal activity model. Organism: Danio rerio.

Annotated activities:
- utp25 acts causally upstream of or within digestive tract morphogenesis [mutant phenotype: PMID 16322560]
- utp25 acts causally upstream of or within ribosome biogenesis [mutant phenotype: PMID 28263972]
- utp25 acts causally upstream of or within organ growth [mutant phenotype: PMID 16322560]
- utp25 acts causally upstream of or within maturation of SSU-rRNA from tricistronic rRNA transcript (SSU-rRNA, 5.8S rRNA, LSU-rRNA) [mutant phenotype: PMID 28263972]
- utp25 acts causally upstream of or within protein destabilization [mutant phenotype: PMID 23357851]
- utp25 acts causally upstream of or within protein catabolic process [genetic interaction: PMID 23357851]
- utp25 acts causally upstream of or within exocrine pancreas development [mutant phenotype: PMID 16322560]
- utp25 acts causally upstream of or within inflammatory response to wounding [mutant phenotype: PMID 24801718]
- utp25 acts causally upstream of or within sympathetic nervous system development [mutant phenotype: PMID 28263972]
Other statements:
- utp25 (located in nucleolus) [direct assay: PMID 23357851]
- utp25 (located in nucleus) [direct assay: PMID 16322560]